Candidate Homo sapiens genes, from OCR of the figure and alias matching: PATJ, AMOT, SCRIB, RASSF6, AREG, ITGB2, AFP, SMAD7, FGF1, SMAD2, SMAD3, SMAD4, SMAD1, ID2, AXIN2, NKD1, LATS1, LATS2

Caption: Hippo signaling pathway (mmu04390) maps derived from DAVID analysis. Green boxes and arrows indicate the genes and interactions in the pathway. +p and −p denote phosphorylation and dephosphorylation, respectively. The genes with red stars are those that were upregulated with nicotine treatment and downregulated with mecamylamine. Additionally, the genes with blue stars represent those that were upregulated by nicotine and not downregulated with mecamylamine treatment.
Paper: The Coordinated Activities of nAChR and Wnt Signaling Regulate Intestinal Stem Cell Function in Mice. Toshio Takahashi, et al. Int J Mol Sci. 2018 Mar;19(3):738. PMC5877599, Figure 5
Pathway figure: Hippo signaling pathway
